Members of one enzyme class:

- succinate dehydrogenase. a quinone + succinate = fumarate + a quinol
- dihydroorotate dehydrogenase (quinone). (S)-dihydroorotate + a quinone = orotate + a quinol
- protoporphyrinogen IX dehydrogenase (quinone). protoporphyrinogen IX + 3 a quinone = protoporphyrin IX + 3 a quinol
- Transferred entry: 1.3.5.1 (succinate dehydrogenase)
- 15-cis-phytoene desaturase. 2 a plastoquinone + 15-cis-phytoene = 9,9',15-tri-cis-zeta-carotene + 2 a plastoquinol
- 9,9'-di-cis-zeta-carotene desaturase. 9,9'-di-cis-zeta-carotene + 2 a quinone = 7,7',9,9'-tetra-cis-lycopene + 2 a quinol

These make up enzyme class EC 1.3.5.-: Oxidoreductases > Acting on the CH-CH group of donors > With a quinone or related compound as acceptor.
